Relations of Homo sapiens CLDN25 in Comparative Toxicogenomics Database, through Pathway Commons

CLDN25 is affected by maleic acid [PMID 28392987]; testosterone [PMID 33359661].